A lipid-related gene of Mus musculus (LIPID MAPS Proteome Database).

GO function: sialyltransferase activity (IEA)
GO process: glycosylceramide metabolic process (IEA); protein glycosylation (IEA)
GO component: Golgi apparatus (IEA); integral component of membrane (IEA)
Domains: Glycosyl transferase, family 29

This is St6galnac3, ST6 (alpha-N-acetyl-neuraminyl-2,3-beta-galactosyl-1,3)-N-acetylgalactosaminide alpha-2,6-sialyltransferase 3 (Mus musculus).